A human network variation map (an asterisk marks a variant)

Members
- this map (N00847): Gal -- GALM >> GALK1 >> GALT >> GALE -> UDP-Glc

This map is Galactose degradation.
KEGG network variation map nt06023, Homo sapiens
Category: Pathway view; Carbohydrate metabolism

Diseases
- Galactosemia (H00070)

Cross-references
- PATH: hsa00052
- MD: hsa_M00632
